Beta-hydroxy-Trp-Tryptophanyl-CP (cpd36387) in ModelSEED biochemistry

formula C25H37N5O10PR2S, charge 1; SMILES *[NH2+][C@@H](COP(=O)([O-])OCC(C)(C)[C@@H](O)C(=O)NCCC(=O)NCCSC(=O)[C@@H]([NH3+])[C@@H](O)c1c[nH]c2ccccc12)C(*)=O

Synonyms: an (S)-beta-hydroxy-L-tryptophyl-[L-tryptophyl-carrier protein]

MetaCyc Beta-hydroxy-Trp-Tryptophanyl-CP

Formed in:
- NADPH + O2 + H+ + Trp-Tryptophanyl-Carrier-Proteins <=> H2O + NADP + Beta-hydroxy-Trp-Tryptophanyl-CP (rxn42888)
Consumed in:
- H2O + Beta-hydroxy-Trp-Tryptophanyl-CP <=> H+ + ACP + (S)-beta-hydroxy-L-tryptophan (rxn44655)